EC 2.4.1.5: dextransucrase (BRENDA) (part 5 of 9)
Reaction: Sucrose + [(1->6)-alpha-D-glucosyl]n = D-fructose + [(1->6)-alpha-D-glucosyl]n+1
Application in Leuconostoc mesenteroides: synthesis (Leuconostoc mesenteroides dextransucrase is useful for enzymatic synthesis of alkyl alpha-D-glucosides, best yield is 50% using 1-butyl alpha-D-glucoside with 0.9 M 1-butanol) [Kim 2009a]; synthesis one-step synthesis of isomalto-oligosaccharides by a fusion enzyme of dextransucrase and dextranase [Kim 2009b]; food industry (synthesis of glucosylated steviosides, which are more stable at pH 2, 60°C for 48 h than stevioside) [Son 2020]; synthesis (synthesis of glucosylated steviosides, which are more stable at pH 2, 60°C for 48 h than stevioside) [Son 2020]; food industry (synthesis of chlorogenic acid-4'-O-alpha-D-glucopyranoside, which is a functional component that may be used in the food or pharmaceutical industry. It displays greater physical properties, anti-lipid peroxidation effect, and growth inhibition of colon cancer cell than those of chlorogenic acid) [Nam 2017a]; pharmacology (synthesis of chlorogenic acid-4'-O-alpha-D-glucopyranoside, which is a functional component that may be used in the food or pharmaceutical industry. It displays greater physical properties, anti-lipid peroxidation effect, and growth inhibition of colon cancer cell than those of chlorogenic acid) [Nam 2017a]; food industry (the enzyme synthesizes dextran and oligosaccharides, which act as prebiotics and are popularly used in such industries as food and medicine) [Li 2017]; medicine (the enzyme synthesizes dextran and oligosaccharides, which act as prebiotics and are popularly used in such industries as food and medicine) [Li 2017]; food industry (synthesis of caffeic acid-3-O-alpha-D-glucopyranoside. The production of caffeic acid-3-O-alpha-D-glucopyranoside at a concentration of 153 mM is optimized using 325 mM caffeic acid, 355 mM sucrose, and 650 mU/ml dextransucrase in the synthesis reaction. In comparison with the caffeic acid, the caffeic acid-3-O-alpha-D-glucopyranoside displays 3fold higher water solubility, 1.66fold higher antilipid peroxidation effect, 15% stronger inhibition of colon cancer cell growth, and 11.5fold higher browning resistance. These results indicate that caffeic acid-3-O-alpha-D-glucopyranoside may be a suitable functional component of food and pharmaceutical products) [Nam 2017b]; food industry (important enzyme in food industry. Ultrasound is a tool for increasing the activity, thermal stability and rate of catalysis of dextransucrase and supplies a potential method for expanding the application of dextransucrase) [Lan 2020]
Names used in Leuconostoc mesenteroides: DSRS [Funane 2005, Malten 2005, Wang 2006]; DSRB742 [Ryu 2004, Nam 2008]; DSR-S [Moulis 2006a, Erhardt 2008a, Irague 2013]; DSase [Seto 2008, Nihira 2011]; the enzyme belongs to the glycoside hydrolase family 70 [Majumder 2007]; sucrose:1, 6-alpha-D-glucan 6-alpha-glucosyltransferase [Majumder 2007]; DsrX [Yalin 2008]; DSRBCB4 [Kang 2008, Kim 2009b]; DsrP [Olvera 2007]; B-512F dextransucrase [Robyt 2008]; B-512FMC dextransucrase [Vettori 2012]; FT045B dextransucrase [Vettori 2012]; sucrose:1,6-alpha-D-glucan-6-alpha-D-glucosyltransferase [Nihira 2011]; DsrE563 [Kang 2013]; Dsr S protein [Irague 2013]
Temperature Stability [°C] in Leuconostoc mesenteroides: 28 partially purified recombinant fusion enzyme DXSR, stable [Kim 2009b]
pH Optimum in Leuconostoc mesenteroides: 5.2 recombinant wild-type and mutant fusion enzymes [Kim 2009b]; 5.4 assay at [Zhang 2009b]

Protein in Streptococcus mutans: studied in [Ono 1981, Russell 1979, Lee 2015, Goyal 2013, Rather 2019]; E49 [Takashio 1983]; HS6 [Fukui 1974]; 6715 [Chludzinski 1974]
Natural substrates and products in Streptococcus mutans: sucrose + (1,6-alpha-D-glucosyl)n -> D-fructose + (1,6-alpha-D-glucosyl)n+1 (participates in glucan synthesis) [Takashio 1983]; sucrose + [(1->6)-alpha-D-glucosyl]n -> D-fructose + [(1->6)-alpha-D-glucosyl]n+1 [Goyal 2013]
Substrates and products in Streptococcus mutans: sucrose + (1,6-alpha-D-glucosyl)n -> D-fructose + (1,6-alpha-D-glucosyl)n+1 [Ono 1981, Takashio 1983, Russell 1979, Fukui 1974, Chludzinski 1974]; purified dextransucrase possesses an invertase-like activity [Fukui 1974]; the enzyme shows hydrolytic and glucosyl transferase activities with sucrose [Goyal 2013]; sucrose + dextran -> ? (dextransucrase exhibits both hydrolytic and transferase activities. It catalyses the transfer of glucosyl residues from sucrose to dextran to form complex polysaccharides) [Rather 2019]
Activators (+) in Streptococcus mutans: alginate (80% activation) [Lee 2015]; D-galactose (30% activation at 1%, with concentration of 1% sucrose) [Lee 2015]; D-mannose (40% activation at 1%, with concentration of 1% sucrose) [Lee 2015]; fucoidan (20% activation) [Lee 2015]; lactose (50% activation at 1%, with concentration of 1% sucrose) [Lee 2015]; water-soluble extract of Artemisia annua , 2.5fold enzyme activation [Lee 2015]; water-soluble extract of Artemisia sajaval , 3fold enzyme activation [Lee 2015]
Inhibitors (-) in Streptococcus mutans: dextran derivatives (in which 5-50% of the D-glucose units are oxidized, acts as potent and specific inhibitor. 10%-oxidized derivatives of dextran fraction ranging in MW from 10000 Da to 2000000 Da) [Ono 1981]; Periodate-oxidized dextrans [Ono 1981]; Ribocitrin [Takashio 1983]; 2-mercaptoethanol (120 mM, 17% inhibition) [Chludzinski 1974]; Ag+ (1 mM, 94% inhibition) [Chludzinski 1974]; D-fructose (competitive) [Chludzinski 1974]; dithiothreitol (100 mM, 41% inhibition) [Chludzinski 1974]; Hg2+ (1 mM, 35% inhibition) [Chludzinski 1974]; SDS (3.5 M; complete inhibition) [Chludzinski 1974]; Urea (8 M, complete inhibition) [Chludzinski 1974]; beta-Glucan (slight inhibition) [Lee 2015]; chitosan (various sizes of chitosans (CTSN, CTSN-P, CTSN-B, and CTSN-S) prepared as low molecular weight chitosan show significant inhibitory effect on enzyme DSase activity, antimicrobial activity of CTSNs toward Streptococcus mutans, overview) [Lee 2015]; D-galactosamine (complete inhibition at 1% versus 1% sucrose) [Lee 2015]; D-glucosamine (complete inhibition at 1% versus 1% sucrose) [Lee 2015]; D-mannosamine (complete inhibition at 1% versus 1% sucrose) [Lee 2015]; D-xylose (about 40% inhibition at 1% versus 1% sucrose) [Lee 2015]; hyaluronic acid (molecular weight of about 8.9 kDa) [Lee 2015]; D-glucose has no effect on enzyme ativity; water-soluble extract of Curcuma sp., strong enzyme inhibition [Lee 2015]; sulfated chitin [Lee 2015]; gallic acid (80-90% inhibition at 4-5 mM, mixed-type inhibition in vitro) [Goyal 2013]; aqueous plant extracts from wood sticks of Acacia arabica, Azadirachta indica, Pongamia pinnata, and Salvadora persica are inhibitory. 5 mg Phenolic content in aqueous extracts of chewing stem sticks produce 35-40% inhibition of the enzyme activity, best inhibition at 7-7.5 for the phenolic compounds, and at pH 5.0-6.0 for plant extracts [Goyal 2013]; syringic acid (48% inhibition at 5 mM, mixed-type inhibition in vitro) [Goyal 2013]; Tannic acid (80% inhibition at 0.2 mM, mixed-type inhibition in vitro) [Goyal 2013]; NaCl (only the hydrolytic activity of the dextransuccrase is influenced by sodium ions, whereas there is no effect on glucosyltransferase activity. 0.5 mM, 65% inhibition of hydrolytic activity, 20 mM, 90% inhibition of hydrolytic activity. The enzyme shows biphasic effects in response to Na+ ions. The enzyme activity is restored by 86% after dialysis compared to the control enzyme preparation. No effect on in presence of other monovalent cations (Rb+, Cs+, and K+). The effects of sodium ions on dextransuccrase activity are specific, thus it can be useful to block its catalytic activity, and reducing the cariogenic potential of Streptococcus mutans) [Rather 2019]
Ki in Streptococcus mutans: 27 mM for fructose [Chludzinski 1974]; 0.35 mM for Tannic acid (pH 6.8, 37°C) [Goyal 2013]; 1.6 mM for gallic acid (pH 6.8, 37°C) [Goyal 2013]; 1.94 mM for syringic acid (pH 6.8, 37°C) [Goyal 2013]
KM in Streptococcus mutans: 8.7 mM for sucrose [Takashio 1983]; 2 mM for sucrose [Fukui 1974]; 3 mM for sucrose [Chludzinski 1974]; 21.36 mM for sucrose (pH 6.8, 37°C) [Rather 2019]; 71.92 mM for sucrose (pH 5.2, 37°C) [Rather 2019]; 285.22 mM for sucrose (pH 8.0, 37°C) [Rather 2019]
Specific activity in Streptococcus mutans: 4.47 µmol/min/mg [Takashio 1983]
Function in Streptococcus mutans: metabolism (the enzyme is responsible for sucrose metabolism exhibiting both hydrolysis and glucosyl transferase activities) [Goyal 2013]; physiological function (Streptococcus mutans causes dental caries in humans using sucrose for its growth) [Goyal 2013]; metabolism (key enzyme in Streptococcus mutans for the metabolism of sucrose which helps in the adherence and accumulation of bacteria on tooth surface leading to the formation of dental caries) [Rather 2019]
Localisation in Streptococcus mutans: extracellular [Goyal 2013]
Source tissue in Streptococcus mutans: culture medium [Fukui 1974, Chludzinski 1974]
Subunits in Streptococcus mutans: x * 170000, SDS-PAGE [Fukui 1974]
Molecular weight in Streptococcus mutans: 170000 Da (x * 170000, SDS-PAGE) [Fukui 1974]; 94000 Da (gel filtration) [Chludzinski 1974]
pH optimum in Streptococcus mutans: 6.6-7 [Takashio 1983]; 5.8 [Fukui 1974]; 5.5 [Chludzinski 1974]; 4.5-7 (assay at) [Lee 2015]; 6.8 (assay at) [Goyal 2013]; 6.8 [Rather 2019]
pH range in Streptococcus mutans: 4-7 (pH 4.0: about 40% of maximal activity, pH 7.0: about 60% of maximal activity) [Fukui 1974]
Temperature optimum in Streptococcus mutans: 34-42 °C [Chludzinski 1974]; 37 °C (assay at) [Goyal 2013]; 37 °C [Rather 2019]
Thermal stability in Streptococcus mutans: 45 °C (20 min, substantial loss of activity above) [Chludzinski 1974]
Storage in Streptococcus mutans: 4°C or -70°C, stable during extended storage [Chludzinski 1974]
Purification in Streptococcus mutans: HS6 [Fukui 1974]; 6715 [Chludzinski 1974]; native enzyme from cell-free extracts by gel filtration [Goyal 2013]
Application in Streptococcus mutans: medicine (the effects of sodium ions on dextran succrase activity are specific, thus it can be useful to block its catalytic activity, and reducing the cariogenic potential of Streptococcus mutans) [Rather 2019]
Names used in Streptococcus mutans: DSase [Lee 2015]

Protein in Weissella confusa: A0A5E8F621 (isolated from wheat sourdough, single copy gene) [Amari 2013]; A0A0F6TP16 [Shukla 2014a]; X4QKX0 [Kajala 2015, Shukla 2016]
Natural substrates and products in Weissella confusa: sucrose + [(1->6)-alpha-D-glucosyl]n -> D-fructose + [(1->6)-alpha-D-glucosyl]n+1 [Amari 2013]; sucrose + [(1->6)-alpha-D-glucosyl]n -> D-fructose + [(1->6)-alpha-D-glucosyl]n+1 (substrate is dextran) [Kajala 2015]
Substrates and products in Weissella confusa: Cab3 dextransucrase WcCab3-DSR is used for in vitro synthesis of dextran and glucooligosaccharides, product analysis by NMR and and mass spectrometry. Glucooligosaccarides are produced through the acceptor reaction with maltose [Shukla 2014a]; sucrose + maltose -> D-fructose + [(1->6)-alpha-D-glucosyl]n+1 (product: glucooligosaccarides are produced through the acceptor reaction with maltose, a homologous series of isomaltooligosac-charides with reducing end maltose units) [Shukla 2014a]; sucrose + [(1->6)-alpha-D-glucosyl]n -> D-fructose + [(1->6)-alpha-D-glucosyl]n+1 (substrate is dextran; product: the produced dextran confirmes the presence of main chain alpha-(1->6) linkages with only 3.0% of alpha-(1->3) branching, of which some are elongated) [Shukla 2014a]; optimization of enzymatic dextran production in wheat bran, overview [Kajala 2015]; sucrose + [(1->6)-alpha-D-glucosyl]n -> D-fructose + [(1->6)-alpha-D-glucosyl]n+1 (substrate is dextran; product: product determination by NMR spectroscopy) [Kajala 2015]; sucrose + [(1->6)-alpha-D-glucosyl]n -> D-fructose + [(1->6)-alpha-D-glucosyl]n+1 (dextran) [Shukla 2016]
Metals and ions in Weissella confusa: Ca2+ (activates by 20% at 1 mM) [Shukla 2014a]; Co2+ (activates by 21% at 1 mM) [Shukla 2014a]; poor effects by Zn2+, Mg2+, and Ni2+ at 1-2 mM [Shukla 2014a]; Ca2+ (required) [Kajala 2015]
Inhibitors (-) in Weissella confusa: EDTA (98% inhibition at 5 mM) [Shukla 2014a]; Mn2+ (42% inhibition at 10 mM) [Shukla 2014a]
KM in Weissella confusa: rDSRC39-2 shows Michaelis-Menten-type kinetics [Amari 2013]; 0.0086 mM for sucrose (pH 5.4, 30°C, recombinant enzyme) [Amari 2013]; Michaelis-Menten kinetics [Kajala 2015]; 17.4 mM for sucrose (pH 5.4, 35°C, recombinant enzyme) [Kajala 2015]; 6.2 mM for [(1->6)-alpha-D-glucosyl]n (pH 5.0, 35°C) [Shukla 2016]
kcat in Weissella confusa: 60 s-1 for sucrose (pH 5.4, 30°C, recombinant enzyme) [Amari 2013]; 23.2 s-1 for sucrose (pH 5.4, 35°C, recombinant enzyme) [Kajala 2015]
Specific activity in Weissella confusa: 10.9 µmol/min/mg (purified enzyme, pH 5.4, 35°C) [Shukla 2014a]; 7.2 µmol/min/mg (recombinant His-tagged enzme, by the 14C-sucrose radioisotope assay, pH 5.4, 35°C) [Kajala 2015]; 18.9 µmol/min/mg (recombinant His-tagged enzme, by and Nelson-Somogyi assay, pH 5.4, 35°C) [Kajala 2015]; 1.5 µmol/min/mg (partially purrified recombinant enzyme, pH 5.0, 35°C) [Shukla 2016]
Function in Weissella confusa: evolution (dextransucrases are glucansucrases belonging to the glycoside hydrolase family GH70) [Amari 2013]; the amino acids involved in catalysis, E592, D554, D665 are conserved in the catalytic core [Amari 2013]; physiological function (the dextransucrase is responsible for production of dextran with predominant alpha-(1->) linkages) [Amari 2013]; evolution (sequence comparison with sequence alignment of Weissella confusa LBAE C39-2 dextransucrase and Lactobacillus reuteri 180, GTF180) [Kajala 2015]; structure and size of in vitro dextran product is similar to dextran produced in vivo. Enzymatic production of dextran into wheat bran, overview [Kajala 2015]; structure modeling using the crystal structure of the enzyme from Lactobacillus reuteri, PDB ID 3HZ3, and Streptococcus mutans, PDB ID 3AlB, as templates. Asp510 acts as a nucleophile, Glu548 acts as catalytic acid/base, and Asp621 acts a stransition state stabilizer [Shukla 2016]
Localisation in Weissella confusa: soluble [Amari 2013]
Subunits in Weissella confusa: x * 160000, recombinant His-tagged enzyme, SDS-PAGE [Kajala 2015]; enzyme tertiary structure modeling [Kajala 2015]; x * 180000, recombinant enzyme, SDS-PAGE [Shukla 2016]; the enzyme structure contains the domains A, B, C, IV, and V, structure superposition, overview [Shukla 2016]
Molecular weight in Weissella confusa: 160000 Da (x * 160000, recombinant His-tagged enzyme, SDS-PAGE) [Kajala 2015]; 180000 Da (x * 180000, recombinant enzyme, SDS-PAGE) [Shukla 2016]
pH optimum in Weissella confusa: 5.4 [Amari 2013, Shukla 2014a]; 5.4 (recombinant enzyme) [Kajala 2015]; 5 (recombinant enzyme) [Shukla 2016]
pH range in Weissella confusa: 4-6.5 (over 60% activity within this range, purified recombinant enzyme) [Kajala 2015]
Temperature optimum in Weissella confusa: 35-40 °C [Amari 2013]; 35 °C [Shukla 2014a]; 35 °C (recombinant enzyme) [Kajala 2015, Shukla 2016]
Temperature range in Weissella confusa: 25-45 °C (over 65% activity within this range, purified recombinant enzyme) [Kajala 2015]
pI in Weissella confusa: 4.6 (sequence calculation) [Amari 2013]
Thermal stability in Weissella confusa: 20-30 °C (purified recombinant enzyme, in 20 mM sodium acetate, pH 5.4, 30 min, stable, rapid loss of activity above 30°C) [Amari 2013]; 30 °C (glycerol and Tween 80 enhance enzyme stability, enzyme half-life at 30°C increases from 10 h to 74 h and 59 h, respectively) [Shukla 2014a]; 35-40 °C (enzyme stability decreases sharply when the temperature is raised from 35°C to 40°C, half-life at 35°C is 26.3 h and at 40°C 7.4 h without glycerol, and 37.5 h and 11.2 h with glycerol, respectively) [Kajala 2015]
Stability in Weissella confusa: 0.1% glycerol and 1.0% Tween 80 enhance enzyme stability, enzyme half-life at 30°C increases from 10 h to 74 h and 59 h, respectively, stabilization by 0.01 mg/ml PEG-8000 [Shukla 2014a]; dextran T-500 slightly stabilizes [Shukla 2014a]; glutaraldehyde slightly destabilizes [Shukla 2014a]; glycerol enhances the stability at 25-40°C, enzyme stability at 35°C with glycerol is higher than at 25°C without glycerol [Kajala 2015]
Storage in Weissella confusa: 4°C, purified recombinant enzyme, in 20 mM sodium acetate, pH 5.4, about 10% activity loss after 6 days, and about 35% activity loss after 20 days [Amari 2013]; -20°C, purified enzyme, half-life: 37.9 days [Shukla 2014a]; -4°C, purified enzyme, half-life: 69.4 days [Shukla 2014a]; 30°C, purified enzyme, half-life: 10.33 h [Shukla 2014a]
Cloning in Weissella confusa: DNA and amino acid sequence determination and analysis, phylogenetic analysis, expression of His-tagged DSRC39-2 in Escherichia coli strain BL21(DE3) [Amari 2013]; gene dsr, DNA and amino acid sequence determination and analysis, recombinant expression of His-tagged enzyme in Lactococcus lactis [Kajala 2015]; recombinant soluble extracellular enzyme expression in Lactococcus lactis [Shukla 2016]
Purification in Weissella confusa: recombinant His-tagged DSRC39-2 from Escherichia coli strain BL21(DE3) by nickel affinity chromatogaphy [Amari 2013]; dextransucrase WcCab3-DSR 11fold by PEG fractionation [Shukla 2014a]; recombinant His-tagged enzyme from Lactococcus lactis by nickel affinity chromatography [Kajala 2015]; recombinant extracellular enzyme 4fold from Lactococcus lactis by PEG fractionation [Shukla 2016]
Application in Weissella confusa: food industry (the dextransucrase is responsible for production of dextran with predominant alpha-(1->6) linkages that might find applications as food hydrocolloids) [Amari 2013]; synthesis (purified Weissella confusa Cab3 dextransucrase (WcCab3-DSR) is used for in vitro synthesis of dextran and glucooligosaccharides) [Shukla 2014a]; food industry (the enzyme from Weissella confusa strain VTT E-90392 is useful in dextran production during sour dough production. The hydrocolloidal properties of dextran can facilitate a more substantial use of wheat bran and counter the negative effects of bran on bread quality, optimization of enzymatic dextran production in wheat bran) [Kajala 2015]
Names used in Weissella confusa: DSR [Amari 2013, Shukla 2016]; DSRC39-2 [Amari 2013]; Cab3 [Shukla 2014a, Shukla 2016]; WcCab3-DSR [Shukla 2014a]; Wc392-rDSR [Kajala 2015]

Protein in Leuconostoc citreum: genes HJ-P4 and HJ-P5 [Eom 2007]; isolated from dongchimi-kimchi, a watery radish kimchi [Chae 2009]; DS (A9ZRX3) (gene LcDS) [Yi 2009]; D5FS20 [Fraga Vidal 2011]; formerly Leuconostoc mesenteroides B-742 [Rabelo 2011]; D5FS20 (isolated from sugarcane juice) [Vidal 2011]; LCK_01394 (B1N0B6) [Ko 2012]
Natural substrates and products in Leuconostoc citreum: dextransucrase DSR-F from Leuconostoc citreum B/110-1-2 is a novel sucrose glucosyltransferase specific for alpha-1,6 and alpha-1,3 glucosidic bond synthesis, with alpha-1,4 branching [Fraga Vidal 2011]; dextransucrase promotes the sucrose cleavage polymerizing the glucose into dextran chain and releasing the fructose moiety [Rabelo 2011]; sucrose + [(1->6)-alpha-D-glucosyl]n -> D-fructose + [(1->6)-alpha-D-glucosyl]n+1 [Rabelo 2011, Vidal 2011, Ko 2012]; structural analysis, by HPAEC-PAD, HPSEC, and 13C-NMR, of the polymer and oligodextrans produced by the B/110-1-2 dextransucrases, overview [Vidal 2011]; DexT catalyzes the polymerization of sucrose to dextran via a transglucosyl reaction [Ko 2012]
Substrates and products in Leuconostoc citreum: glucose transfer from sucrose, synthesis of panose [Eom 2007]; the recombinant enzyme successfully produces a series of isomaltooligosaccharides from sucrose and maltose, on the basis of its transglycosylation activity [Yi 2009]; the recombinant enzyme catalyzes oligosaccharides synthesis from sucrose as donor and maltose acceptor [Fraga Vidal 2011]; sucrose + [(1->6)-alpha-D-glucosyl]n -> D-fructose + [(1->6)-alpha-D-glucosyl]n+1 (substrate is dextran; product: product analysis by thin layer chromatography) [Ko 2012]
Metals and ions in Leuconostoc citreum: Ca2+ [Eom 2007]; CaCl2 (activates 1.5fold at 0.5%, more ffective than CaCO3) [Chae 2009]; Ca2+ (activates 2.1fold at 0.1 mM, no activation at 5 mM) [Yi 2009]; Ca2+ (required) [Rabelo 2011]
Specific activity in Leuconostoc citreum: 686 µmol/min/mg (purified recombinant enzyme, in presence of 0.1 mM Ca2+) [Yi 2009]
Function in Leuconostoc citreum: evolution (the enzyme belongs to the glycoside-hydrolase family GH70, transglucosidases that produce a-glucans from sucrose) [Fraga Vidal 2011]; amino acid residues D557, E595, and D667 are forming the catalytic triad [Fraga Vidal 2011]; physiological function (in presence of sucrose, the strain B/110-1-2 produces two cell-associated dextransucrases (31.54% of the total glucosyltransferase activity) with molecular weights of 160 and 240 kDa and a soluble dextransucrase (68.46% of the total glucosyltransferase activity) at 160-180 kDa) [Vidal 2011]; evolution (dextransucrase belongs to the glycohydrolase family GH 70) [Ko 2012]
Expression in Leuconostoc citreum: up-regulated (the enzyme is induced by sucrose) [Rabelo 2011]
Localisation in Leuconostoc citreum: extracellular (the enzyme is secreted) [Chae 2009]; cell wall (DSR-F C-terminal glucan binding domain might be involved in enzyme anchoring at the cell wall surface) [Fraga Vidal 2011]; extracellular [Vidal 2011]; intracellular [Vidal 2011]
Source tissue in Leuconostoc citreum: correlation of cell growth wilth enzyme activity, overview [Eom 2007]; induced recombinant enzyme production is 330fold higher at 15°C compared to 37°C [Yi 2009]; cell culture (the enzyme production and activity is highest at pH 6.5 and 25°C, high stability at room temperature of 30°C, condition evaluation, overview) [Rabelo 2011]
Variants in Leuconostoc citreum: construction of a truncated active variant DSR-F-DELTASPDELTAGBD of 1251 amino acids, with a molecular mass of 145544 Da, the mutant lacks the sequence encoding signal peptide and a portion of the C-terminal domain, i.e. the glucan binding domain [Fraga Vidal 2011]
Subunits in Leuconostoc citreum: x * 170448, DSRF, sequence calculation [Fraga Vidal 2011]; the C-terminus, also named glucan binding domain, GBD, begins at position 1171 and is 358 residues in size, the DSR-F C-terminal GBD also contains the unusual repeats named APY 2 times [Fraga Vidal 2011]; x * 160000, recombinant enzyme, SDS-PAGE, x * 167000, about, sequence calculation [Ko 2012]
Molecular weight in Leuconostoc citreum: 170448 Da (x * 170448, DSRF, sequence calculation) [Fraga Vidal 2011]; 160000-180000 Da (intracellular dextransucrase 1 and extracellular dextransucrase) [Vidal 2011]; 220000-240000 Da (intracellular dextransucrse 2) [Vidal 2011]; 160000 Da (x * 160000, recombinant enzyme, SDS-PAGE, x * 167000, about, sequence calculation) [Ko 2012]; 167000 Da (x * 160000, recombinant enzyme, SDS-PAGE, x * 167000, about, sequence calculation) [Ko 2012]
pH optimum in Leuconostoc citreum: 5.2 (assay at) [Eom 2007]; 5.2 [Chae 2009]; 5.5 [Yi 2009]; 6.5 (assay at) [Rabelo 2011]; 5.4 (assay at) [Vidal 2011]; 5.5 (recombinant enzyme) [Ko 2012]
pH range in Leuconostoc citreum: 3.5-8 (activity range, dependent on the buffer system) [Yi 2009]; 4.5-6.5 (activity range analyzed) [Rabelo 2011]
Temperature optimum in Leuconostoc citreum: 35 °C [Yi 2009]; 30 °C (assay at) [Rabelo 2011, Vidal 2011]; 30 °C (recombinant enzyme) [Ko 2012]
Temperature range in Leuconostoc citreum: 25-35 °C (activity range analyzed) [Rabelo 2011]
pI in Leuconostoc citreum: 5.26 (sequence calculation) [Fraga Vidal 2011]
pH stability in Leuconostoc citreum: 4-8.5 (LcDS is very stable within that pH range) [Yi 2009]; 4-7.5 (purified recombinant enzyme, stable) [Ko 2012]
Thermal stability in Leuconostoc citreum: 15-37 °C (stable, rapid decrease in activity above 37°C) [Yi 2009]; 35 °C (purified recombinant enzyme, stable up to) [Ko 2012]
Stability in Leuconostoc citreum: stability of crude dextransucrase from Leuconostoc citreum strain B-742 in synthetic and in cashew apple juice culture broth, evaluation, overview [Rabelo 2011]
Storage in Leuconostoc citreum: 25°C, crude enzyme in cashew apple juice, pH 6.5, 48 h , quite stable [Rabelo 2011]
Cloning in Leuconostoc citreum: genes HJ-P4 and HJ-P5, DNA and amino acid sequence determination and analysis, sequence comparison, phylogenetic tree [Eom 2007]; gene LcDS, DNA and amino acid sequence determination and analysis, cloning in Escherichia coli strain MC1061, expression in Escherichia coli strain BL21 [Yi 2009]; gene dsrF, DNA and amino acid sequence determination and analysis, sequence comparison, expression of DSR-F in Escherichia coli strain JM109 [Fraga Vidal 2011]; two ORFs coding for strain B/110-1-2 dextransucrases, DNA and amino acid sequence determination and analysis, sequence comparisons [Vidal 2011]; enzyme expression in the periplasmic space of seven different Escherichia coli strains with inducer molecules such as lactose or IPTG. Escherichia coli strain BL21-CodonPlus(DE3)-RIL exhibits the highest enzyme activity with lactose, method optimization with respect to culture conditions results in a 12fold increase in activity at 17°C and 7.5 mM lactose [Ko 2012]
Purification in Leuconostoc citreum: extracellular enzyme from kimchi by anion exchange chromatography [Chae 2009]
Application in Leuconostoc citreum: food industry (the enzyme is used to produce kimchi in a fermentation process, which is improved by addition of Ca2+ salts that reduce lactic acid and elevate the pH for optimal activity of Leuconostoc bacteria) [Chae 2009]; synthesis (the strain Leuconostoc citreum strain B/110-1-2 is used for industrial production of dextran and dextran derivatives) [Vidal 2011]
Names used in Leuconostoc citreum: DSR-F [Fraga Vidal 2011]; DexT [Ko 2012]

References:
[Ono 1981] Ono, K.; Nuessle, D.W.; Smith, E.E. Oxidized saccharides as inhibitors of alpha-glucan synthesis by Streptococcus mutans glucosyltransferase (1981), Carbohydr. Res., 88, 119-134.
[Takashio 1983] Takashio, M.; Okami, Y. Effect of ribocitrin on glucan synthesizing enzymes of Streptococcus mutans E49 (1983), Agric. Biol. Chem., 47, 2161-2171.
[Russell 1979] Russell, R.R.B. Purification of Streptococcus mutans glucosyltransferase by polyethylene glycol precipitation (1979), FEMS Microbiol. Lett., 6, 197-199.
[Fukui 1974] Fukui, K.; Fukui, Y.; Moriyama, T. Purification and properties of dextransucrase and invertase from Streptococcus mutans (1974), J. Bacteriol., 118, 796-804.
[Chludzinski 1974] Chludzinski, A.M.; Germaine, G.R.; Schachtele, C.F. Purification and properties of dextransucrase from Streptococcus mutans (1974), J. Bacteriol., 118, 1-7.
[Funane 2005] Funane, K.; Ishii, T.; Ono, H.; Kobayashi, M. Changes in linkage pattern of glucan products induced by substitution of Lys residues in the dextransucrase (2005), FEBS Lett., 579, 4739-4745.
[Ryu 2004] Ryu, H.J.; Kim, D.; Seo, E.S.; Kang, H.K.; Lee, J.H.; Yoon, S.H.; Cho, J.Y.; Robyt, J.F.; Kim, D.W.; Chang, S.S.; Kim, S.H.; Kimura, A. Identification of amino-acids residues for key role in dextransucrase activity of Leuconostoc mesenteroides B-742CB (2004), J. Microbiol. Biotechnol., 14, 1075-1080.
[Moulis 2006a] Moulis, C.; Arcache, A.; Escalier, P.C.; Rinaudo, M.; Monsan, P.; Remaud-Simeon, M.; Potocki-Veronese, G. High-level production and purification of a fully active recombinant dextransucrase from Leuconostoc mesenteroides NRRL B-512F (2006), FEMS Microbiol. Lett., 261, 203-210.
[Erhardt 2008a] Erhardt, F.A.; Kuegler, J.; Chakravarthula, R.R.; Joerdening, H.J. Co-Immobilization of dextransucrase and dextranase for the facilitated synthesis of isomalto-oligosaccharides: Preparation, characterization and modeling (2008), Biotechnol. Bioeng., 100, 673-683.
[Malten 2005] Malten, M.; Hollmann, R.; Deckwer, W.D.; Jahn, D. Production and secretion of recombinant Leuconostoc mesenteroides dextransucrase DsrS in Bacillus megaterium (2005), Biotechnol. Bioeng., 89, 206-218.
[Wang 2006] Wang, W.; Hollmann, R.; Deckwer, W.D. Comparative proteomic analysis of high cell density cultivations with two recombinant Bacillus megaterium strains for the production of a heterologous dextransucrase (2006), Proteome Sci., 4, 19.
[Nam 2008] Nam, S.H.; Ko, E.A.; Jang, S.S.; Kim, d.o..W.; Kim, S.Y.; Hwang, D.S.; Kim, D. Maximization of dextransucrase activity expressed in E. coli by mutation and its functional characterization (2008), Biotechnol. Lett., 30, 135-143.
[Seto 2008] Seto, H.; Kawakita, H.; Ohto, K.; Harada, H.; Inoue, K. Novel carbonyl-group-containing dextran synthesis by pyranose-2-oxidase and dextransucrase (2008), Carbohydr. Res., 343, 2417-2421.
[Majumder 2007] Majumder, A.; Purama, R.K.; Goyal, A. An overview of purification methods of glycoside hydrolase family 70 dextransucrase (2007), Indian J. Microbiol., 47, 197-206.
[Eom 2007] Eom, H.J.; Seo, D.M.; Han, N.S. Selection of psychrotrophic Leuconostoc spp. producing highly active dextransucrase from lactate fermented vegetables (2007), Int. J. Food Microbiol., 117, 61-67.
[Yalin 2008] Yalin, Y.; Jin, L.; Jianhua, W.; Da, T.; Zigang, T. Expression and characterization of dextransucrase gene dsrX from Leuconostoc mesenteroides in Escherichia coli (2008), J. Biotechnol., 133, 505-512.
[Kang 2008] Kang, H.K.; Kim, Y.M.; Kim, D.M. Functional, genetic, and bioinformatic characterization of dextransucrase (DSRBCB4) gene in Leuconostoc mesenteroides B-1299CB4 (2008), J. Microbiol. Biotechnol., 18, 1050-1058.
[Olvera 2007] Olvera, C.; Fernandez-Vazquez, J.L.; Ledezma-Candanoza, L.; Lopez-Munguia, A. Role of the C-terminal region of dextransucrase from Leuconostoc mesenteroides IBT-PQ in cell anchoring (2007), Microbiology, 153, 3994-4002.
[Kim 2009a] Kim, Y.M.; Kim, B.H.; Ahn, J.S.; Kim, G.E.; Jin, S.D.; Nguyen, T.H.; Kim, D. Enzymatic synthesis of alkyl glucosides using Leuconostoc mesenteroides dextransucrase (2009), Biotechnol. Lett., 31, 1433-1438.
[Robyt 2008] Robyt, J.F.; Yoon, S.H.; Mukerjea, R. Dextransucrase and the mechanism for dextran biosynthesis (2008), Carbohydr. Res., 343, 3039-3048.
[Kim 2009b] Kim, Y.; Seo, M.; Kang, H.; Atsuo, K.; Kim, D. Construction of a fusion enzyme of dextransucrase and dextranase: application for one-step synthesis of isomalto-oligosaccharides (2009), Enzyme Microb. Technol., 44, 159-164.
[Zhang 2009b] Zhang, H.; Mao, X.; Wang, Y.; Hu, X. Optimization of culture conditions for high-level expression of dextransucrase in Escherichia coli (2009), J. Food Agric. Environ., 7, 75-78.
[Chae 2009] Chae, S.E.; Moon, J.S.; Jung, J.Y.; Kim, J.S.; Eom, H.J.; Kim, S.Y.; Yoon, H.S.; Han, N.S. Buffering effects of calcium salts in kimchi: lowering acidity, elevating lactic Acid bacterial population and dextransucrase activity (2009), J. Microbiol. Biotechnol., 19, 1644-1649.
[Yi 2009] Yi, A.R.; Lee, S.R.; Jang, M.U.; Park, J.M.; Eom, H.J.; Han, N.S.; Kim, T.J. Cloning of dextransucrase gene from Leuconostoc citreum HJ-P4 and its high-level expression in E. coli by low temperature induction (2009), J. Microbiol. Biotechnol., 19, 829-835.
[Amari 2013] Amari, M.; Arango, L.F.; Gabriel, V.; Robert, H.; Morel, S.; Moulis, C.; Gabriel, B.; Remaud-Simeon, M.; Fontagne-Faucher, C. Characterization of a novel dextransucrase from Weissella confusa isolated from sourdough (2013), Appl. Microbiol. Biotechnol., 97, 5413-5422.
[Vettori 2012] Vettori, M.; Franchetti, S.; Contiero, J. Structural characterization of a new dextran with a low degree of branching produced by Leuconostoc mesenteroides FT045B dextransucrase (2012), Carbohydr. Polym., 88, 1440-1444.
[Fraga Vidal 2011] Fraga Vidal, R.; Moulis, C.; Escalier, P.; Remaud-Simeon, M.; Monsan, P. Isolation of a gene from Leuconostoc citreum B/110-1-2 encoding a novel dextransucrase enzyme (2011), Curr. Microbiol., 62, 1260-1266.
[Rabelo 2011] Rabelo, M.C.; Fontes, C.M.; Rodrigues, S. Stability Study of Crude Dextransucrase from Leuconostoc citreum NRRL B-742 (2011), Indian J. Microbiol., 51, 164-170.
[Vidal 2011] Vidal, R.F.; Martinez, A.; Moulis, C.; Escalier, P.; Morel, S.; Remaud-Simeon, M.; Monsan, P. A novel dextransucrase is produced by Leuconostoc citreum strain B/110-1-2: an isolate used for the industrial production of dextran and dextran derivatives (2011), J. Ind. Microbiol. Biotechnol., 38, 1499-1506.
[Ko 2012] Ko, J.A.; Jeong, H.J.; Ryu, Y.B.; Park, S.J.; Wee, Y.J.; Kim, D.; Kim, Y.M.; Lee, W.S. Large increase in Leuconostoc citreum KM20 dextransucrase activity achieved by changing the strain/inducer combination in an E. coli expression system (2012), J. Microbiol. Biotechnol., 22, 510-515.
[Nihira 2011] Nihira, T.; Mori, T.; Asakura, M.; Okahata, Y. Kinetic studies of dextransucrase enzyme reactions on a substrate- or enzyme-immobilized 27 MHz quartz crystal microbalance (2011), Langmuir, 27, 2107-2111.
[Lee 2015] Lee, C.G.; Park, J.K. Comparison of inhibitory activity of bioactive molecules on the dextransucrase from Streptococcus mutans (2015), Appl. Microbiol. Biotechnol., 99, 7495-7503.
[Kang 2013] Kang, H.K.; Ko, E.A.; Kim, J.H.; Kim, D. Molecular cloning and characterization of active truncated dextransucrase from Leuconostoc mesenteroides B-1299CB4 (2013), Bioprocess Biosyst. Eng., 36, 857-865.
[Shukla 2014a] Shukla, S.; Shi, Q.; Maina, N.H.; Juvonen, M.; Maijatenkanen, M.; Goyal, A. Weissella confusa Cab3 dextransucrase: properties and in vitro synthesis of dextran and glucooligosaccharides (2014), Carbohydr. Polym., 101, 554-564.
[Goyal 2013] Goyal, D.; Sharma, S.; Mahmood, A. Inhibition of dextransucrase activity in Streptococcus mutans by plant phenolics (2013), Indian J. Biochem. Biophys., 50, 48-53.
[Kajala 2015] Kajala, I.; Shi, Q.; Nyyssoelae, A.; Maina, N.H.; Hou, Y.; Katina, K.; Tenkanen, M.; Juvonen, R. Cloning and characterization of a Weissella confusa dextransucrase and its application in high fibre baking (2015), PLoS ONE, 10, e0116418.
[Irague 2013] Irague, R.; Tarquis, L.; Andre, I.; Moulis, C.; Morel, S.; Monsan, P.; Potocki-Veronese, G.; Remaud-Simeon, M. Combinatorial engineering of dextransucrase specificity (2013), PLoS ONE, 8, e77837.
[Shukla 2016] Shukla, S.; Verma, A.; Kajala, I.; Nyyssolae, A.; Baruah, R.; Katina, K.; Juvonen, R.; Tenkanen, M.; Goyal, A. Structure modelling and functional analysis of recombinant extransucrase from Weissella confusa Cab3 expressed in Lactococcus lactis (2016), Prep. Biochem. Biotechnol., 46, 822-832.
[Son 2020] Son, G.; Nguyen, T.T.H.; Park, B.; Kwak, S.; Jin, J.; Kim, Y.M.; Moon, Y.H.; Park, S.; Kim, S.B.; Kim, D. Synthesis and characterization of stevioside having low degree polymerized glucosides using dextransucrase and dextranase (2020), Enzyme Microb. Technol., 132, 109412 .
[Rather 2019] Rather, S.A.; Sharma, S.C.; Mahmood, A. pH dependent effects of sodium ions on dextransucrase activity in Streptococcus mutans (2019), Biochem. Biophys. Rep., 20, 100692 .
[Nam 2017a] Nam, S.H.; Ko, J.A.; Jun, W.; Wee, Y.J.; Walsh, M.K.; Yang, K.Y.; Choi, J.H.; Eun, J.B.; Choi, J.; Kim, Y.M.; Han, S.; Nguyen, T.T.H.; Kim, D. Enzymatic synthesis of chlorogenic acid glucoside using dextransucrase and its physical and functional properties (2017), Enzyme Microb. Technol., 107, 15-21 .
[Li 2017] Li, Q.P.; Wang, C.; Zhang, H.B.; Hu, X.Q.; Li, R.H.; Hua, J.H. Designing of a novel dextransucrase efficient in synthesizing oligosaccharides (2017), Int. J. Biol. Macromol., 95, 696-703 .
[Nam 2017b] Nam, S.H.; Kim, Y.M.; Walsh, M.K.; Wee, Y.J.; Yang, K.Y.; Ko, J.A.; Han, S.; Thanh Hanh Nguyen, T.; Kim, J.Y.; Kim, D. Synthesis and functional characterization of caffeic acid glucoside using Leuconostoc mesenteroides dextransucrase (2017), J. Agric. Food Chem., 65, 2743-2750 .
[Lan 2020] Lan, W.; Chen, S. Chemical kinetics, thermodynamics and inactivation kinetics of dextransucrase activity by ultrasound treatment (2020), React. Kinet. Mech. Catal., 129, 843-864 .